Reactions and enzymes of one metabolic pathway
1. NADPH + NAD+ = NADP+ + NADH
   enzyme: NAD(P)+ transhydrogenase (Si-specific) (EC 1.6.1.1) [Escherichia coli K-12 sthA]; NAD(P)+ transhydrogenase (Re/Si-specific) (EC 1.6.1.2); NAD(P)+ transhydrogenase (EC 1.6.1.3); proton-translocating NAD(P)+ transhydrogenase (EC 7.1.1.1) [Homo sapiens NNT; Mus musculus Nnt; Escherichia coli K-12 pntA, pntB]
   note: specific for the B-faces of both NADP+ and NAD+ (ec 1.6.1.1)   specific for the B-face of NADP+ and the A-face of NAD+ (ec 1.6.1.2); natural substrates
   ids: KEGG R00112; MetaCyc PYRNUTRANSHYDROGEN-RXN,TRANS-RXN0-277; SABIO-RK 692; BRENDA BR36919
2. ATP + NAD+ = ADP + NADP+
   enzyme: NAD+ kinase (EC 2.7.1.23) [Homo sapiens NADK2, NADK; Mus musculus Nadk2, Nadk; Saccharomyces cerevisiae S288C UTR1; Escherichia coli K-12 nadK; Arabidopsis thaliana NADK1, NADK2, NADKC; Bacillus subtilis subsp. subtilis str. 168 ppnKA, nadK2]; NAD+ 3'-kinase (EC 2.7.1.236);  (EC 2.7.1.M29)
   note: natural substrates
   ids: KEGG R00104; MetaCyc NAD-KIN-RXN,RXN-22703; SABIO-RK 47; BRENDA BR47763,BR53427
Gene names in square brackets are Swiss-Prot proteins with that EC number.

Pathway: NAD phosphorylation and transhydrogenation (MetaCyc pathway; reactions matched in BKMS-react)